# Tebutam
KEGG compound C18896
Also called: Butam

## Properties
* Formula: C15H23NO
* Exact mass: 233.1780
* Mol weight: 233.35

## Classification
* Pesticides > Obsolete pesticides > Herbicides > Amide herbicides

## Cross-references
* CAS: 35256-85-0
* PubChem: 124489568
* ChEBI: 82043
